Methylphosphonate
KEGG compound C20396

Properties
* Formula: CH5O3P
* Exact mass: 95.9976
* Mol weight: 96.02

Reactions
* ATP + Methylphosphonate <=> alpha-D-Ribose 1-methylphosphonate 5-triphosphate + Adenine (R10185, EC 2.7.8.37)
* 2-Hydroxyethylphosphonate + Oxygen <=> Methylphosphonate + HCO3- (R10191, EC 1.13.11.73)
* Methylphosphonate + 2-Oxoglutarate + Oxygen <=> Hydroxymethylphosphonate + Succinate + CO2 (R12452, EC 1.14.11.71)

Pathways
* Phosphonate and phosphinate metabolism (map00440)
* Metabolic pathways (map01100)

Cross-references
* CAS: 993-13-5
* PubChem: 163312134
* PDB-CCD: GB[PDBj]
